Category: Warburton Anyane Yeboa syndrome
Organism: Homo sapiens
Source: DisGeNet, disease

Members (5):
BUB1, BUB1B, BUB3, CEP57, TRIP13